Protriptyline
Homo sapiens, Comparative Toxicogenomics Database, MeSH D011530

Protriptyline results in increased expression of mRNA:
- BMP6, EREG, IL24, MET, PID1, PTGS2, SLPI (PMID 32816093)

Protriptyline results in decreased activity of protein:
- ABCB4 (PMID 28437613)

Protriptyline results in decreased expression of mRNA:
- SLC7A11 (PMID 32816093)
